Pathway: chitin degradation
Organism: Escherichia coli (strain K12)

Class: Glycan degradation

Member: Chitooligosaccharide deacetylase ChbG, gene chbG (b1733), UniProt P37794, EC 3.5.1.105
  N,N'-diacetylchitobiose + H2O = N-acetyl-beta-D-glucosaminyl-(1->4)-D-glucosamine + acetate [RHEA:27469] PMID:22797760
  diacetylchitobiose-6'-phosphate + H2O = N'-monoacetylchitobiose-6'-phosphate + acetate [RHEA:35083] PMID:22797760
  Cofactors: Mg(2+)
  Location: Cytoplasm
  Evidence for the pathway: curator inference (PMID:9405618)
